BODIPY-FL prazosin
Rattus norvegicus, Comparative Toxicogenomics Database, MeSH C412306

Interactions in context:
- ABCG2 protein results in increased transport of BODIPY-FL prazosin (PMID 32212926)
- ammonium 2,3,3,3-tetrafluoro-2-(heptafluoropropoxy)-propanoate inhibits the reaction [ABCG2 protein results in increased transport of BODIPY-FL prazosin] (PMID 32212926)
